PKN3: pathway-derived functional interactions
Reactome functional interaction network. Organism: Homo sapiens.

- PKN3 acts on [catalysis] ADAM17, GRIN1, GRIN2A, GRIN2B, GRIN2C, GRIN2D, GRIN3A.
- PKN3 is acted on by [catalysis] CHRM1, CHRM2, CHRM3, CHRM4, CHRM5.
- PKN3 is functionally linked, without direction, to [same complex, shared input] RHOA, RHOB, RHOC.